Atorvastatin
organism not stated, Comparative Toxicogenomics Database, MeSH D000069059

Atorvastatin results in increased expression of protein:
- ITGA2, ITGB1 (PMID 12500026)

Atorvastatin results in decreased activity of protein:
- HMGCR (PMID 15616150)

Interactions in context:
- ABCB1 results in increased transport of Atorvastatin (PMID 19802823)
- Atorvastatin inhibits the reaction [IFNG results in increased expression of CD40 protein] (PMID 17507688)
- CYP3A4 protein affects the metabolism of Atorvastatin (PMID 11959068)
- CYP3A4 protein results in increased metabolism of Atorvastatin (PMID 12243603, 18440347)
- CYP3A4 results in increased metabolism of Atorvastatin (PMID 19802823)
